Relations of Homo sapiens EPN2 in Comparative Toxicogenomics Database, through Pathway Commons
Pathway Commons computed the links between genes from records about chemicals. Many just mean that two genes share a chemical or a treatment in the cited papers.

EPN2 is affected by (-)-epigallocatechin 3-gallate [PMID 22079256]; 17beta-hydroxy-5alpha-androstan-3-one [PMID 29581250]; 2-methylcholine [PMID 21179406]; 4,4'-sulfonyldiphenol [PMID 31601247]; Aflatoxin B2 alpha [PMID 30157460]; CGP 52608 [PMID 28238834]; FR900359 [PMID 37730182]; Lactic Acid [PMID 30851411]; Resveratrol [PMID 23557933]; Selenium [PMID 19244175]; Vitamin E [PMID 19244175]; benzo[a]pyrene [PMID 27901495, 30157460]; benzo[e]pyrene [PMID 30157460]; bisphenol A [PMID 31601247]; carbamazepine [PMID 24752500]; cobalt dichloride [PMID 19320972, 19376846]; diclofenac [PMID 24752500]; doxorubicin [PMID 29803840]; fulvestrant [PMID 31601247]; hydralazine [PMID 17183730]; ivermectin [PMID 32959892]; menadione [PMID 20044591]; methapyrilene [PMID 30157460]; potassium chromate [PMID 22079256]; valproic acid [PMID 17183730, 23179753, 25979313, 28001369, 29154799].
EPN2 is in a complex with RORA.